# MGLL
Type: protein
Organism: Homo sapiens
Identifier: Q99685
Protein name: Monoglyceride lipase

Curated causal relations that act on it:
SND1 (Staphylococcal nuclease domain-containing protein 1) destabilizes MGLL by binding.
  Evidence (PMID 26997225; Homo sapiens): Interaction of SND1 with MGLL resulted in ubiquitination and proteosomal degradation of MGLL. We demonstrate that interaction of SND1 with MGLL results in increased ubiquitination and subsequent proteosomal degradation of MGLL. This down-regulation of MGLL is required for SND1 to exert its pro-tumorigenic activity because forced overexpression of MGLL markedly abrogates cell proliferation.